Possible Homo sapiens genes, matched automatically to the figure's text: GSDMD, MYD88, NLRP3

Caption: NLRP3 inflammasome signaling pathway. The activation of the NLRP3 inflammasome involves two signaling steps, namely the priming step and the activation step. In response to the stimulation of PAMPs and DAMPs, pattern recognition receptors receive stress signals and initiate the activation of NF-κB. This leads to the transportation of NF-κB into the nucleus, promoting the transcriptional expression of NLRP3, pro-IL-1β, pro-IL-18, and other inflammasome components. Accumulation of cytoplasmic substances prepares the basis for subsequent activation steps. Subsequently, under the stimulation of extracellular ATP, ROS, cathepsin B, calcium ions, lysosomal proteins, and mitochondrial proteins, the NLRP3 inflammasome assembles into the NLRP3-ASC-pro-caspase-1 complex. Pro-caspase-1 is then self-cleaved into active caspase-1, which cleaves pro-IL-1β, pro-IL-18, and GSDMD, leading to the activation of IL-1β, IL-18, and GSDMD. The N-terminal fragment of GSDMD translocates to the cell membrane, promoting the formation of membrane pores and cell pyroptosis. With the release of inflammatory factors such as IL-1β and IL-18, the occurrence and development of the inflammatory response are facilitated. AMPs, pathogen-associated molecular patterns; DAMPs, damage-associated molecular-patterns; NLRP3, NACHT-, LRR-, and pyrin domain-containing protein 3; IL-1β, Interleukin-1β; IL-18, Interleukin-18; ATP, Adenosine Triphosphate; ROS, reactive oxygen species; GSDMD, Gasdermin D. Created using Figdraw
Paper: Bridging inflammation and venous thrombosis: the NLRP3 inflammasome connection. Jian Wu, et al. Front Cardiovasc Med. 2025;12(NA). PMC12162639, F1
Pathway figure: NLRP3 inflammasome signaling pathway
